Type: metabolite

Targets:
- diphosphomevalonate decarboxylase [Mvd] (inhibitor, feedback inhibition; pIC50 4.2-5.3; rat; PMID 16626865, 16524256)
- mevalonate kinase [Mvk] (inhibitor, feedback inhibition; pIC50 5.3; rat; PMID 16524256)
- mevalonate kinase [MVK] (inhibitor, feedback inhibition; pKi 6.9; human; PMID 9392419)

Ligand: geranyl diphosphate